# AT4G25210 regulon

Organism: Arabidopsis thaliana
Source: AGRIS AtRegNet

Targets (1):
- PGSIP3 (AT4G33330), plant glycogenin-like starch initiation protein 3: direct, Taylor-Teeples et al. 2014, PMID 25533953

Regulator gene: DNA-binding storekeeper protein-related transcriptional regulator
